Protein: HST1
Species: Saccharomyces cerevisiae S288C
Database: Gene Ontology annotations (SGD)
Regulator gene: S000005429, histone deacetylase HST1

Targets (1):
- HHF1 (S000000213), histone H4: target of histone deacetylase activity, NAD-dependent, direct assay, PMID 11313477; target of histone deacetylase activity, NAD-dependent, direct assay, PMID 11711434
